Pathway figure: Roles of Genetic Polymorphisms in the Folate Pathway in Childhood Acute Lymphoblastic Leukemia Evaluated by Bayesian Relevance and Effect Size Analysis
Paper: Roles of Genetic Polymorphisms in the Folate Pathway in Childhood Acute Lymphoblastic Leukemia Evaluated by Bayesian Relevance and Effect Size Analysis. Orsolya Lautner-Csorba, et al. PLoS One. 2013;8(8):e69843. PMC3734218, F1
Automatic matches of the figure's words to Homo sapiens gene names (unchecked): SLC19A1, SLCO1B1, SLC22A8, ABCB1, FPGS, GGH, DHFR, TYMS, GART, MTHFD1, MTHFR, SHMT1, MTR, MTRR, VIT, GSTP1, TPMT

Caption: Key molecules and derivatives of the pathway are denoted as ovals, regulatory enzymes as rectangles, affected DNA mechanisms as double rectangles. Genetic polymorphisms are showed in rectangles only where significant results were found. dUMP = Deoxyuridine monophosphate, dTMP = Deoxythimidine monophosphate, Vit.B12 = Vitamin B12, SAM = S-adenosylmethionine, SAH = S-adenosylhomocysteine, TIMP = Thioinosine monophosphate, MetTIMP = Methyl-thioinosine monophosphate, AICART = AICAR (5-Aminoimidazole-4-carboxamide ribonucleotide) formyltransferase, GART = GAR (glycinamide ribonucleotide) formyltransferase.
